Curated chemical-gene interactions, Comparative Toxicogenomics Database
Organism: Rattus norvegicus

The compound affects the expression of mRNA:
- Nefh (PMID 22954530)

Compound: potassium sulfate (MeSH C031512)
